Gltp, glycolipid transfer protein (Mus musculus)
================================================

Lipid-related gene in the LIPID MAPS Proteome Database (LMP002589). Gene ID 56356. UniProt Q9JL62.

Synonyms: 1110001F24Rik; C76925; C77564
Alternate names: glycolipid transfer protein
Map Location: 5 F 5
Function: Accelerates the intermembrane transfer of various glycolipids. Catalyzes the transfer of various glycosphingolipids between membranes but does not catalyze the transfer of phospholipids. May be involved in the intracellular translocation of glucosylceramides (By similarity). {ECO:0000250}.
Similarity: Belongs to the GLTP family. {ECO:0000305}.
Subcellular Location: Cytoplasm {ECO:0000250}.
Subunit: Monomer. {ECO:0000250}.
GO function: glycolipid binding (ISS); glycolipid transporter activity (ISS); lipid binding (ISS)
GO process: glycolipid transport (ISS)
GO component: cytoplasm (IEA); extracellular vesicular exosome (IEA)
Domains: Glycolipid transfer protein domain